Pathway figure: Water lily genome and the early evolution of flowering plants
Paper: The water lily genome and the early evolution of flowering plants. Liangsheng Zhang, et al. Nature. 2020;577(7788):79-84. PMC7015852, F6
Possible Homo sapiens genes, matched automatically to the figure's text: POT1, VIT, NOTO

Caption: a, Phylogenetic tree of the PEBP-domain containing gene family, including FT, TFL1 and MFT subfamilies across various water lily species and other representative seed plants. b–d, Phylogenetic tree of the GI (b), CO (c) and FLC (d) gene family across various water lily species and other representative seed plants. e, The regulatory pathway for the flowering time control. The red-labelled gene has two copies in N. colorata and is retained by nymphaealean-specific WGD.
